Type: complex
Organism: Homo sapiens

Targets:
- [this complex] down-regulates the activity of BMP2 by binding. PMID 27104523

Regulator: Matrilin-1 - Matrilin-3 complex
Identifier: SIGNOR-C710
Members: MATN1, MATN3